BDNF-related PPI network
Analysis of schizophrenia and hepatocellular carcinoma genetic network with corresponding modularity and pathways: novel insights to the immune system. Kuo-Chuan Huang, et al. BMC Genomics. 2013;14(Suppl 5):S10-S10. PMC3852078, F6

BDNF-related PPI network. The PPI of BDNF and NARG2 through EVAVL1 interacts with UBC to cascade the molecular function of cell cycle. Genome-wide association studies indicate significance for the SNP in the ELAVL2 gene associated with schizophrenia. The ELAVL family of RNA-binding proteins regulates gene expression with the implication of biological processes of cancer, and plays an important role in schizophrenia. The KIAA0101 gene interacts with NFkappaB which is important in the BDNF pathway. KIAA0101 is critical in modulating schizophrenic pathway.

Candidate Homo sapiens genes, from OCR of the figure and alias matching: ESR1, UBC, ELAVL2, BDNF, ELAVL1
